(+)-Medicarpin (cpd01193) in ModelSEED biochemistry

formula C16H14O4, charge 0, mass 270.0; SMILES COc1ccc2c(c1)O[C@@H]1c3ccc(O)cc3OC[C@H]21; InChIKey NSRJSISNDPOJOP-CZUORRHYSA-N

Synonyms: (6aS,11aS)-9-methoxy-6a,11a-dihydro-6H-[1]benzofuro[3,2-c]chromen-3-ol; (6aS,11aS)-medicarpin; 3-Hydroxy-9-methoxypterocarpan

KEGG C01729; MetaCyc CPD-20031; ChEBI 6714

Formed in:
- NADPH + H+ + Vestitone => H2O + NADP + (+)-Medicarpin (rxn02086, EC 1.1.1.246)
- (3S,4R)-4'-methoxyisoflavan-2',4,7-triol => H2O + (+)-Medicarpin (rxn41140, EC 4.2.1.139)
Consumed in:
- (+)-Medicarpin => Vestitone (rxn04420)
- O2- + (+)-Medicarpin => Ferreirin (rxn04421)